Glycerol metabolism (PW002407)

Organism: Saccharomyces cerevisiae S288C
Source: YMDB

Reactions of these enzymes among the pathway's metabolites:
1. 3-Phosphoglyceric acid + ADP <=> Adenosine triphosphate + Glyceric acid; enzyme: Probable ATP-dependent kinase TDA10 (TDA10)
2. NADH + Hydrogen Ion + Glyceric acid => Glyceraldehyde + NAD + Water; enzyme: Aldehyde dehydrogenase [NAD(P)+] 2 (ALD3)
3. 3-Phosphoglyceric acid + Adenosine diphosphate <=> Adenosine triphosphate + Glyceric acid; enzyme: Probable ATP-dependent kinase TDA10 (TDA10)
4. Dihydroxyacetone + Adenosine triphosphate => Glycerone phosphate + Adenosine diphosphate; enzyme: Dihydroxyacetone kinase 2 (DAK2)
5. Glycerone phosphate + oleoyl-CoA => Coenzyme A + 1-oleoyl-2-lyso-glycerone phosphate; enzyme: Glycerol-3-phosphate O-acyltransferase 1 (GPT1), Glycerol-3-phosphate O-acyltransferase 2 (GPT2)
6. 1-oleoyl-2-lyso-glycerone phosphate + hydron + NADPH => 1-oleyl-2-lyso-phosphatidate + NADP; enzyme: NADPH-dependent 1-acyldihydroxyacetone phosphate reductase (AYR1)
7. oleoyl-CoA + 1-oleyl-2-lyso-phosphatidate => Coenzyme A + PA(18:1(9Z)/18:1(9Z)); enzyme: Probable 1-acyl-sn-glycerol-3-phosphate acyltransferase (SLC1), Lysophospholipid acyltransferase (ALE1), Lipase 5 (TGL5), Lipase 4 (TGL4), Lysophosphatidic acid:oleoyl-CoA acyltransferase 1 (LOA1)
8. Dihydroxyacetone + NADPH + hydron => NADP + Glycerol; enzyme: Protein GCY (GCY1)
9. NADP + Glycerol => Dihydroxyacetone + NADPH + hydron; enzyme: Protein GCY (GCY1)
10. Glycerol + Adenosine triphosphate => ADP + Glycerol 3-phosphate; enzyme: Glycerol kinase (GUT1)
11. Glycerol 3-phosphate + oleoyl-CoA => Coenzyme A + 1-oleyl-2-lyso-phosphatidate; enzyme: Glycerol-3-phosphate O-acyltransferase 1 (GPT1), Glycerol-3-phosphate O-acyltransferase 2 (GPT2)
12. Glycerol 3-phosphate + water => Glycerol + phosphate; enzyme: (DL)-glycerol-3-phosphatase 2 (HOR2), (DL)-glycerol-3-phosphatase 1 (RHR2)
13. Glycerol + Adenosine triphosphate => Adenosine diphosphate + Glycerol 3-phosphate; enzyme: Glycerol kinase (GUT1)
14. Glycerol + NADP <=> Glyceraldehyde + NADPH + hydron; enzyme: NADP-dependent alcohol dehydrogenase 7 (ADH7), NADP-dependent alcohol dehydrogenase 6 (ADH6)

Proteins:
Dihydroxyacetone kinase 2 (DAK2, YFL053W, P43550); Protein GCY (GCY1, YOR120W, P14065); Aldehyde dehydrogenase [NAD(P)+] 2 (ALD3, YMR169C, P54114); Probable 1-acyl-sn-glycerol-3-phosphate acyltransferase (SLC1, YDL052C, P33333); Glycerol-3-phosphate O-acyltransferase 1 (GPT1, YBL011W, P32784); Glycerol-3-phosphate O-acyltransferase 2 (GPT2, YKR067W, P36148); Lysophospholipid acyltransferase (ALE1, YOR175C, Q08548); (DL)-glycerol-3-phosphatase 2 (HOR2, YER062C, P40106); Glycerol kinase (GUT1, YHL032C, P32190); (DL)-glycerol-3-phosphatase 1 (RHR2, YIL053W, P41277); NADP-dependent alcohol dehydrogenase 7 (ADH7, YCR105W, P25377); NADP-dependent alcohol dehydrogenase 6 (ADH6, YMR318C, Q04894); NADPH-dependent 1-acyldihydroxyacetone phosphate reductase (AYR1, YIL124W, P40471); Lipase 5 (TGL5, YOR081C, Q12043); Lipase 4 (TGL4, YKR089C, P36165); Probable ATP-dependent kinase TDA10 (TDA10, YGR205W, P42938); Lysophosphatidic acid:oleoyl-CoA acyltransferase 1 (LOA1, YPR139C, Q06508)

Metabolites:
Dihydroxyacetone; Coenzyme A; Glycerol 3-phosphate; Adenosine triphosphate; NAD; NADH; Glycerol; Dihydroxyacetone phosphate; 3-Phosphoglyceric acid; NADPH; NADP; oleoyl-CoA; D-glyceraldehyde; 3-phospho-D-glyceric acid; hydron; water; phosphate; ADP; PA(16:0/16:1(9Z)); PA(18:1(9Z)/18:1(9Z)); Glyceric acid; Glyeric acid; Glyceraldehyde; Glycerone phosphate; 1-oleyl-2-lyso-phosphatidate; 1-oleoyl-2-lyso-glycerone phosphate